Organism: Homo sapiens
Source: DisGeNet, disease

Members (9):
- AQP1, CFTR, DZIP1L, EGFR, IFT88, NPHP3, PKHD1, SLC4A2, SRC

Category: Autosomal Recessive Polycystic Kidney Disease